nupr1b (ZFIN:ZDB-GENE-030131-4653)
Organism: Danio rerio
Type: Gene Ontology causal activity model

Annotated activities:
- nupr1b acts causally upstream of or within cellular response to temperature stimulus [PMID 20036747]
- nupr1b acts causally upstream of or within cellular response to starvation [PMID 20036747]
- nupr1b acts causally upstream of or within cellular response to estrogen stimulus [PMID 18618001]
- nupr1b acts causally upstream of or within cellular response to pH [PMID 20036747]
- nupr1b acts causally upstream of or within cellular response to osmotic stress [PMID 20036747]